A human signalling or metabolic network element (an asterisk marks a variant)

Definition
(NNK,NNN) -> CHRNA7 -> ARRB1 -> SRC -> RAF1 -> RB1 // E2F1 => (BIRC5,XIAP,CDC6,CDC25A)

Steps
1. (NNK,NNN) ((4-(N-Nitrosomethylamino)-1-(3-pyridyl)-1-butanone, N'-Nitrosonornicotine)) activates CHRNA7.
2. CHRNA7 activates ARRB1.
3. ARRB1 activates SRC.
4. SRC activates RAF1.
5. RAF1 acts upstream of RB1.
6. RB1 has lost its interaction with E2F1.
7. E2F1 induces expression of (BIRC5,XIAP,CDC6,CDC25A).

Perturbants
C16453 (NNK)  4-(N-Nitrosomethylamino)-1-(3-pyridyl)-1-butanone
C16452 (NNN)  N'-Nitrosonornicotine

Genes
CHRNA7; cholinergic receptor nicotinic alpha 7 subunit (GeneID 1139)
ARRB1; arrestin beta 1 (GeneID 408)
SRC; SRC proto-oncogene, non-receptor tyrosine kinase (GeneID 6714)
RAF1; Raf-1 proto-oncogene, serine/threonine kinase (GeneID 5894)
RB1; RB transcriptional corepressor 1 (GeneID 5925)
E2F1; E2F transcription factor 1 (GeneID 1869)
BIRC5; baculoviral IAP repeat containing 5 (GeneID 332)
XIAP; X-linked inhibitor of apoptosis (GeneID 331)
CDC6; cell division cycle 6 (GeneID 990)
CDC25A; cell division cycle 25A (GeneID 993)

This network is NNK/NNN to CHRNA7-E2F signaling pathway.
KEGG network element N01337, Homo sapiens
Type: Env factor

Network maps
Cell cycle (cancer) (nt06230)

Pathways
Chemical carcinogenesis - receptor activation (hsa05207)

Diseases
Non-small cell lung cancer (H00014)

References
Dasgupta P et al. Nicotine induces cell proliferation by beta-arrestin-mediated activation of Src and Rb-Raf-1 pathways. J Clin Invest 116:2208-2217 (2006) doi:10.1172/JCI28164
Wen J et al. Lung carcinoma signaling pathways activated by smoking. Chin J Cancer 30:551-8 (2011) doi:10.5732/cjc.011.10059
Singh S et al. Nicotinic acetylcholine receptor signaling in tumor growth and metastasis. J Oncol 2011:456743 (2011) doi:10.1155/2011/456743
Schaal C and Chellappan SP. Nicotine-mediated cell proliferation and tumor progression in smoking-related cancers. Mol Cancer Res 12:14-23 (2014) doi:10.1158/1541-7786.MCR-13-0541
